Curated chemical-gene interactions, Comparative Toxicogenomics Database
Organism: Homo sapiens

The compound analog results in decreased expression of protein:
- MAPK1, MAPK3 (PMID 19954251)

The compound analog results in increased phosphorylation of protein:
- MAPK1, MAPK3 (PMID 19954251)

The compound analog results in increased cleavage of protein:
- CASP3 (PMID 19954251)

The compound analog results in increased expression of protein:
- TP53 (PMID 19954251)

Compound: mitonafide (MeSH C019215)
